prednicarbate
Mus musculus, Comparative Toxicogenomics Database, MeSH C035287

Effects on cell and tissue processes:
- prednicarbate promotes the reaction [INS protein results in increased establishment of protein localization to plasma membrane], in 3T3-L1 Cells (PMID 30591588)
- prednicarbate promotes the reaction [[INS protein results in increased establishment of protein localization to plasma membrane] which affects the localization of SLC2A4 protein], in 3T3-L1 Cells (PMID 30591588)
